Pycard: innate immunity interactions
Curated in InnateDB. Organism: Mus musculus.

Complex of 3 interactors (physical association). anti bait coimmunoprecipitation, peritoneal macrophage, peritoneum, PMID 23942110; anti tag coimmunoprecipitation, epithelial cell, kidney cell line, PMID 23942110
Complex of 4 interactors (physical association). anti bait coimmunoprecipitation, peritoneal macrophage, peritoneum, PMID 23942110
Complex of 4 interactors (physical association). anti tag coimmunoprecipitation, macrophage, bone marrow-derived macrophage, PMID 22885697
Lrrfip2 interacts with Pycard (physical association). anti tag coimmunoprecipitation, epithelial cell, kidney cell line, PMID 23942110
Nlrp3 physically interacts with Pycard (physical interaction). coimmunoprecipitation, osteoblast, osteoblast, PMID 17907925
Pycard interacts with Mapk8 (physical association). proximity ligation assay, peritoneal macrophage, peritoneal macrophage, PMID 24185614
Pycard interacts with Nlrp3 (physical association). anti bait coimmunoprecipitation, blood, PMID 23994575; proximity ligation assay, peritoneal macrophage, peritoneal macrophage, PMID 24185614; anti bait coimmunoprecipitation, PMID 23143333; anti bait coimmunoprecipitation, macrophage, bone marrow, PMID 26416893